Trpt1 (MGI:MGI:1333115)
Organism: Mus musculus
Type: Gene Ontology causal activity model

Annotated activities:
- Trpt1 acts causally upstream of or within tRNA splicing, via endonucleolytic cleavage and ligation [direct assay: PMID 9826666]
- Trpt1 acts causally upstream of or within regulation of protein kinase activity [mutant phenotype: PMID 18094117]
- Trpt1 has tRNA 2'-phosphotransferase activity [direct assay: PMID 9826666]
Other statements:
- Trpt1 has no recorded location [no data found: GO_REF:0000015]